MtlR regulon
Streptococcus uberis 0140J, RegPrecise 3

Biological process: Mannitol utilization
Effector: MtlA, mannitol-specific enzyme IICB PTS component; HPr, phosphocarrier protein
Regulator family: BglG
Regulator locus tag: SUB0996
Regulog: MtlR - Streptococcaceae
Regulator type: Transcription factor
Regulation mode: activator
Size: 4 genes in 1 operons
Method: comparative genomics reconstruction; positions are relative to the first gene's start codon

Regulated operons:
- mtlA-mtlR-mtlF-mtlD. Site: TGTGTCACAGCTTTTGTGCCAAA at -89 (score 6.7). Genes: mtlA (SUB0997): PTS system, mannitol-specific IIB component (EC 2.7.1.69) / PTS system, mannitol-specific IIC component (EC 2.7.1.69); mtlR (SUB0996): Mannitol utilization transcription activator MtlR, BglG family; mtlF (SUB0995): PTS system, mannitol-specific IIA component (EC 2.7.1.69); mtlD (SUB0994): Mannitol-1-phosphate 5-dehydrogenase (EC 1.1.1.17).
